tPA stop
organism not stated, Comparative Toxicogenomics Database, MeSH C115645

TPA stop results in decreased activity of protein:
- PLAT (PMID 19911010)
